Protein: Trpv6 (transient receptor potential cation channel, subfamily V, member 6)
Species: Rattus norvegicus
Database: PhosphoSitePlus regulatory sites
Protein type: Channel, calcium; Membrane protein, integral; Membrane protein, multi-pass
UniProt: Q9R186

Modified sites with a known effect (2):
- Y201 phosphorylation: YRPHNLIyYGEHPLS | function: activity, induced | note: regulates calcium influx | PMID 17197020
- Y202 phosphorylation: RPHNLIYyGEHPLSF | function: activity, induced | note: regulates calcium influx | PMID 17197020
